Tropane alkaloid biosynthesis in Phlegmariurus tetrastichus (Tropical firmoss) (Lycopodium tetrastichum)

Class: Alkaloid biosynthesis

Member: Fe(II)/2-oxoglutarate-dependent dioxygenase 1, gene 2OGD1, UniProt A0A8F1NN95, EC 1.14.11.-
  Cofactors: Fe(2+)
  Function: Dioxygenase involved in the biosynthesis of quinolizidine (e.g. huperzines A and B, lycodine and lycopodine) natural products, acting as toxic repellents against herbivorous predators and used as memory and concentration enhancer, being inhibitors of the human acetylcholinesterase; pelletierine is a powerful vermifuge, particularly against tapeworms (PubMed:34112718). Catalyzes piperidine ring cleavage within downstream Lycopodium alkaloid biosynthesis using different substrates including huperzine B (Hup B), des-N-methyl-alpha-obscurine, des-N-methyl-beta-obscurine and lycophlegmarinine D (PubMed:34112718).
  Evidence for the pathway: experimental (PMID:34112718)
Member: Fe(II)/2-oxoglutarate-dependent dioxygenase 2, gene 2OGD2, UniProt A0A8F1NN89, EC 1.14.11.-
  Cofactors: Fe(2+)
  Function: Dioxygenase involved in the biosynthesis of quinolizidine (e.g. huperzines A and B, lycodine and lycopodine) natural products, acting as toxic repellents against herbivorous predators and used as memory and concentration enhancer, being inhibitors of the human acetylcholinesterase; pelletierine is a powerful vermifuge, particularly against tapeworms (PubMed:34112718). Catalyzes double bond isomerization within downstream Lycopodium alkaloid biosynthesis using different substrates including huperzine C (Hup C), lycoplatyrine B and casuarinine H (PubMed:34112718).
  Evidence for the pathway: experimental (PMID:34112718)
Member: Fe(II)/2-oxoglutarate-dependent dioxygenase 3, gene 2OGD3, UniProt A0A8F1SZL1, EC 1.14.11.-
  Cofactors: Fe(2+)
  Function: Dioxygenase involved in the biosynthesis of quinolizidine (e.g. huperzines A and B, lycodine and lycopodine) natural products, acting as toxic repellents against herbivorous predators and used as memory and concentration enhancer, being inhibitors of the human acetylcholinesterase; pelletierine is a powerful vermifuge, particularly against tapeworms (PubMed:34112718). Catalyzes the conversion of lycophlegmarinine D into huperzine B (Hup B) and of des-N-methyl-alpha-obscurine into des-N-methyl-beta-obscurine (PubMed:34112718).
  Evidence for the pathway: experimental (PMID:34112718)
Member: Fe(II)/2-oxoglutarate-dependent dioxygenase 4, gene 2OGD4, UniProt P0DXK7, EC 1.14.11.-
  Cofactors: Fe(2+)
  Function: Dioxygenase involved in the biosynthesis of quinolizidine (e.g. huperzines A and B, lycodine and lycopodine) natural products, acting as toxic repellents against herbivorous predators and used as memory and concentration enhancer, being inhibitors of the human acetylcholinesterase; pelletierine is a powerful vermifuge, particularly against tapeworms (PubMed:37938780). Catalyzes the oxidation of flabellidine to produce an amide-containing scaffold (PubMed:37938780).
  Evidence for the pathway: experimental (PMID:37938780)
Member: Fe(II)/2-oxoglutarate-dependent dioxygenase 5, gene 2OGD5, UniProt P0DXK8, EC 1.14.11.-
  Cofactors: Fe(2+)
  Function: Dioxygenase involved in the biosynthesis of quinolizidine (e.g. huperzines A and B, lycodine and lycopodine) natural products, acting as toxic repellents against herbivorous predators and used as memory and concentration enhancer, being inhibitors of the human acetylcholinesterase; pelletierine is a powerful vermifuge, particularly against tapeworms (PubMed:37938780). Catalyzes an 8,15-desaturation within downstream Lycopodium alkaloid biosynthesis using different substrates including flabellidine (PubMed:37938780).
  Evidence for the pathway: experimental (PMID:37938780)
Member: Alpha/beta hydrolase 1, gene ABH1, UniProt P0DXK9, EC 3.1.1.-
  Function: Carboxylesterase involved in the biosynthesis of quinolizidine (e.g. huperzines A and B, lycodine and lycopodine) natural products, acting as toxic repellents against herbivorous predators and used as memory and concentration enhancer, being inhibitors of the human acetylcholinesterase; pelletierine is a powerful vermifuge, particularly against tapeworms (PubMed:37938780). Hydrolyzes an N-acetyl bond within downstream Lycopodium alkaloid biosynthesis, producing des-N-methyl-alpha-obscurine and lycophlegmarinine D (PubMed:37938780).
  Evidence for the pathway: experimental (PMID:37938780)
Member: Acetyl transferase 1, gene ACT1, UniProt P0DXL0, EC 2.3.1.-
  Function: Acyltransferase involved in the biosynthesis of quinolizidine (e.g. huperzines A and B, lycodine and lycopodine) natural products, acting as toxic repellents against herbivorous predators and used as memory and concentration enhancer, being inhibitors of the human acetylcholinesterase; pelletierine is a powerful vermifuge, particularly against tapeworms (PubMed:37938780). O-acetylates sedridine diastereomers,(+)-sedridine and (+)-allosedridine, to produce O-acetyl-sedridine diastereomers within early Lycopodium alkaloid biosynthesis (PubMed:37938780).
  Evidence for the pathway: experimental (PMID:37938780)
Member: Carbonic anhydrase-like 1a, gene CAL1a, UniProt P0DXL1, EC 4.2.1.-
  Function: Carbonic anhydrase involved in the biosynthesis of quinolizidine (e.g. huperzines A and B, lycodine and lycopodine) natural products, acting as toxic repellents against herbivorous predators and used as memory and concentration enhancer, being inhibitors of the human acetylcholinesterase; pelletierine is a powerful vermifuge, particularly against tapeworms (PubMed:37938780). Functions, with CAL-2, to synthesize the bicyclic phlegmarane scaffold from an alpha/beta unsaturated imine precursor in Lycopodium alkaloid biosynthesis (PubMed:37938780).
  Evidence for the pathway: experimental (PMID:37938780)
Member: Carbonic anhydrase-like 1b, gene CAL1b, UniProt P0DXL2, EC 4.2.1.-
  Function: Carbonic anhydrase involved in the biosynthesis of quinolizidine (e.g. huperzines A and B, lycodine and lycopodine) natural products, acting as toxic repellents against herbivorous predators and used as memory and concentration enhancer, being inhibitors of the human acetylcholinesterase; pelletierine is a powerful vermifuge, particularly against tapeworms (PubMed:37938780). Functions, with CAL-2, to synthesize the bicyclic phlegmarane scaffold from an alpha/beta unsaturated imine precursor in Lycopodium alkaloid biosynthesis (PubMed:37938780).
  Evidence for the pathway: experimental (PMID:37938780)
Member: Carbonic anhydrase-like 2a, gene CAL2a, UniProt P0DXL3, EC 4.2.1.-
  Function: Carbonic anhydrase involved in the biosynthesis of quinolizidine (e.g. huperzines A and B, lycodine and lycopodine) natural products, acting as toxic repellents against herbivorous predators and used as memory and concentration enhancer, being inhibitors of the human acetylcholinesterase; pelletierine is a powerful vermifuge, particularly against tapeworms (PubMed:37938780). Functions, with CAL-1, to synthesize the bicyclic phlegmarane scaffold from an alpha/beta unsaturated imine precursor in Lycopodium alkaloid biosynthesis (PubMed:37938780).
  Evidence for the pathway: experimental (PMID:37938780)
Member: Carbonic anhydrase-like 2b, gene CAL2b, UniProt P0DXL4, EC 4.2.1.-
  Function: Carbonic anhydrase involved in the biosynthesis of quinolizidine (e.g. huperzines A and B, lycodine and lycopodine) natural products, acting as toxic repellents against herbivorous predators and used as memory and concentration enhancer, being inhibitors of the human acetylcholinesterase; pelletierine is a powerful vermifuge, particularly against tapeworms (PubMed:37938780). Functions, with CAL-1, to synthesize the bicyclic phlegmarane scaffold from an alpha/beta unsaturated imine precursor in Lycopodium alkaloid biosynthesis (PubMed:37938780).
  Evidence for the pathway: experimental (PMID:37938780)
Member: Carbonic anhydrase-like 3, gene CAL3, UniProt P0DXL5, EC 4.2.1.1
  hydrogencarbonate + H(+) => CO2 + H2O [RHEA:10748] PMID:37938780
  Cofactors: Zn(2+)
  Location: Secreted, extracellular space, apoplast
  Function: Carbonic anhydrase involved in the biosynthesis of quinolizidine (e.g. huperzines A and B, lycodine and lycopodine) natural products, acting as toxic repellents against herbivorous predators and used as memory and concentration enhancer, being inhibitors of the human acetylcholinesterase; pelletierine is a powerful vermifuge, particularly against tapeworms (PubMed:37938780). Catalyzes the condensation of 3-oxoglutaric acid and 1-piperideine to produce (S)-4-(2-piperidyl)acetoacetic acid within Lycopodium alkaloid biosynthesis (PubMed:37938780).
  Evidence for the pathway: experimental (PMID:37938780)
Member: Cytochrome P450 782C1, gene CYP782C1, UniProt P0DXL6, EC 1.14.-.-
  Cofactors: heme
  Location: Membrane; Single-pass type II membrane protein
  Function: Dioxygenase involved in the biosynthesis of quinolizidine (e.g. huperzines A and B, lycodine and lycopodine) natural products, acting as toxic repellents against herbivorous predators and used as memory and concentration enhancer, being inhibitors of the human acetylcholinesterase; pelletierine is a powerful vermifuge, particularly against tapeworms (PubMed:37938780). Oxidizes O-acetyl-sedridine diastereomers to yield an alpha/beta unsaturated imine precursor in Lycopodium alkaloid biosynthesis (PubMed:37938780).
  Evidence for the pathway: experimental (PMID:37938780)
Member: Cytochrome P450 782C2a, gene CYP782C2a, UniProt P0DXL7, EC 1.14.-.-
  Cofactors: heme
  Location: Membrane; Single-pass type II membrane protein
  Function: Dioxygenase involved in the biosynthesis of quinolizidine (e.g. huperzines A and B, lycodine and lycopodine) natural products, acting as toxic repellents against herbivorous predators and used as memory and concentration enhancer, being inhibitors of the human acetylcholinesterase; pelletierine is a powerful vermifuge, particularly against tapeworms (By similarity). Oxidizes O-acetyl-sedridine diastereomers to yield an alpha/beta unsaturated imine precursor in Lycopodium alkaloid biosynthesis (By similarity).
  Evidence for the pathway: by similarity
Member: Cytochrome P450 782C2b, gene CYP782C2b, UniProt P0DXL8, EC 1.14.-.-
  Cofactors: heme
  Location: Membrane; Single-pass type II membrane protein
  Function: Dioxygenase involved in the biosynthesis of quinolizidine (e.g. huperzines A and B, lycodine and lycopodine) natural products, acting as toxic repellents against herbivorous predators and used as memory and concentration enhancer, being inhibitors of the human acetylcholinesterase; pelletierine is a powerful vermifuge, particularly against tapeworms (By similarity). Oxidizes O-acetyl-sedridine diastereomers to yield an alpha/beta unsaturated imine precursor in Lycopodium alkaloid biosynthesis (By similarity).
  Evidence for the pathway: by similarity
Member: Cytochrome P450 782C2c, gene CYP782C2c, UniProt P0DXL9, EC 1.14.-.-
  Cofactors: heme
  Location: Membrane; Single-pass type II membrane protein
  Function: Dioxygenase involved in the biosynthesis of quinolizidine (e.g. huperzines A and B, lycodine and lycopodine) natural products, acting as toxic repellents against herbivorous predators and used as memory and concentration enhancer, being inhibitors of the human acetylcholinesterase; pelletierine is a powerful vermifuge, particularly against tapeworms (By similarity). Oxidizes O-acetyl-sedridine diastereomers to yield an alpha/beta unsaturated imine precursor in Lycopodium alkaloid biosynthesis (By similarity).
  Evidence for the pathway: by similarity
Member: Piperidyl ketide synthase 1, gene PIKS1, UniProt A0A8F1NN87, EC 2.3.1.333
  2 malonyl-CoA + H2O => 3-oxoglutarate + CO2 + 2 CoA [RHEA:85355] PMID:34112718, PMID:37938780
  Function: Non-canonical type III polyketide synthase involved in the biosynthesis of quinolizidine (e.g. huperzines A and B, lycodine and lycopodine) and piperidine (e.g. pelletierine) natural products, acting as toxic repellents against herbivorous predators and used as memory and concentration enhancer, being inhibitors of the human acetylcholinesterase; pelletierine is a powerful vermifuge, particularly against tapeworms (PubMed:34112718, PubMed:37938780). Catalyzes the formation of 3-oxoglutarate from malonyl-CoA, which subsequently undergoes a non-enzymatic Mannich-like condensation with delta1-piperideine to produce 4-(2-piperidyl)acetoacetate (4PAA) and 4PAA-CoA, precursors of various phlegmarine-derived and pelletierine-derived alkaloids in Lycopodiaceae (PubMed:34112718, PubMed:37938780).
  Evidence for the pathway: experimental (PMID:34112718, PMID:37938780)
Member: Piperidyl ketide synthase 2, gene PIKS2, UniProt A0A8F1NN98, EC 2.3.1.333
  2 malonyl-CoA + H2O => 3-oxoglutarate + CO2 + 2 CoA [RHEA:85355] PMID:34112718
  Evidence for the pathway: experimental (PMID:34112718)
Member: Short-chain dehydrogenase/reductase 1, gene SDR1, UniProt P0DYE9, EC 1.1.1.-
  Function: Dioxygenase involved in the biosynthesis of quinolizidine (e.g. huperzines A and B, lycodine and lycopodine) natural products, acting as toxic repellents against herbivorous predators and used as memory and concentration enhancer, being inhibitors of the human acetylcholinesterase; pelletierine is a powerful vermifuge, particularly against tapeworms (PubMed:37938780). Reduces the ketone of pelletierine enantiomers to yield sedridine diastereomers, (+)-sedridine and (+)-allosedridine (PubMed:37938780). Has a preference for (S)-pelletierine as a substrate (PubMed:37938780).
  Evidence for the pathway: experimental (PMID:37938780)
Member: Short-chain dehydrogenase/reductase 2, gene SDR2, UniProt P0DYF0, EC 1.1.1.-
  Function: Dioxygenase involved in the biosynthesis of quinolizidine (e.g. huperzines A and B, lycodine and lycopodine) natural products, acting as toxic repellents against herbivorous predators and used as memory and concentration enhancer, being inhibitors of the human acetylcholinesterase; pelletierine is a powerful vermifuge, particularly against tapeworms (PubMed:37938780). Reduces the ketone of pelletierine enantiomers to yield sedridine diastereomers, (+)-sedridine and (+)-allosedridine (PubMed:37938780). Seems to act equally on both pelletierine enantiomers (PubMed:37938780).
  Evidence for the pathway: experimental (PMID:37938780)
